rpoH regulon
Pseudomonas aeruginosa PAO1, Abasy Atlas

Regulator gene: PA0376, RNA polymerase sigma factor RpoH

Activated targets (192):
- pilQ (PA5040), type 4 fimbrial biogenesis outer membrane protein PilQ: weak evidence
- PA4033, hypothetical protein: weak evidence
- pilP (PA5041), type 4 fimbrial biogenesis protein PilP: weak evidence
- senC (PA0114), SenC protein: weak evidence
- acnB (PA1787), bifunctional aconitate hydratase 2/2-methylisocitrate dehydratase: weak evidence
- PA2163, 4-alpha-glucanotransferase: weak evidence
- PA4387, phage exclusion suppressor FxsA: weak evidence
- PA1343, hypothetical protein: weak evidence
- PA5024, hypothetical protein: weak evidence
- PA0253, transcriptional regulator: weak evidence
- PA1220, hypothetical protein: weak evidence
- PA5412, hypothetical protein: weak evidence
- PA0254, hypothetical protein: weak evidence
- pilN (PA5043), type 4 fimbrial biogenesis protein PilN: weak evidence
- PA4739, hypothetical protein: weak evidence
- PA4738, hypothetical protein: weak evidence
- PA2569, hypothetical protein: weak evidence
- PA3446, NAD(P)H-dependent FMN reductase: weak evidence
- PA3445, hypothetical protein: weak evidence
- PA3443, ABC transporter permease: weak evidence
- PA3441, molybdopterin-binding protein: weak evidence
- ppk (PA5242), polyphosphate kinase: weak evidence
- katB (PA4613), catalase: weak evidence
- bdlA (PA1423), protein BdlA: weak evidence
- PA0919, hypothetical protein: weak evidence
- katE (PA2147), hydroperoxidase II: weak evidence
- PA2594, hypothetical protein: weak evidence
- ohrR (PA2849), OhrR protein: weak evidence
- PA5157, transcriptional regulator: weak evidence
- PA5158, hypothetical protein: weak evidence
- rbsB (PA1946), ribose ABC transporter substrate-binding protein: weak evidence
- cysNC (PA4442), bifunctional sulfate adenylyltransferase subunit 1/adenylylsulfate kinase: weak evidence
- mexI (PA4207), resistance-nodulation-cell division (RND) efflux transporter: weak evidence
- oprP (PA3279), phosphate-specific outer membrane porin OprP: weak evidence
- ssuB1 (PA3442), aliphatic sulfonates transport ATP-binding subunit: weak evidence
- PA2029, hypothetical protein: weak evidence
- PA4299, protein TadD: weak evidence
- hemB (PA5243), delta-aminolevulinic acid dehydratase: weak evidence
- grpE (PA4762), heat shock protein GrpE: weak evidence
- ftsH (PA4751), cell division protein FtsH: weak evidence
- PA0920, hypothetical protein: weak evidence
- nuoC (PA2639), bifunctional NADH:ubiquinone oxidoreductase subunit C/D: weak evidence
- PA2226, hypothetical protein: weak evidence
- nuoF (PA2641), NADH dehydrogenase I subunit F: weak evidence
- nuoG (PA2642), NADH dehydrogenase subunit G: weak evidence
- PA1568, hypothetical protein: weak evidence
- nuoE (PA2640), NADH dehydrogenase subunit E: weak evidence
- nuoJ (PA2645), NADH dehydrogenase subunit J: weak evidence
- nuoK (PA2646), NADH dehydrogenase subunit K: weak evidence
- nuoH (PA2643), NADH dehydrogenase subunit H: weak evidence
- glmM (PA4749), phosphoglucosamine mutase: weak evidence
- nuoN (PA2649), NADH dehydrogenase subunit N: weak evidence
- ptxR (PA2258), transcriptional regulator PtxR: weak evidence
- PA1631, acyl-CoA dehydrogenase: weak evidence
- PA1630, transcriptional regulator: weak evidence
- dapB (PA4759), dihydrodipicolinate reductase: weak evidence
- PA5383, hypothetical protein: weak evidence
- PA4870, hypothetical protein: weak evidence
- PA4079, short-chain dehydrogenase: weak evidence
- sbp (PA0283), sulfate-binding protein: weak evidence
- PA3952, hypothetical protein: weak evidence
- PA2198, hypothetical protein: weak evidence
- PA1488, hypothetical protein: weak evidence
- PA1489, hypothetical protein: weak evidence
- atuC (PA2888), geranyl-CoA carboxylase subunit beta: weak evidence
- PA1487, carbohydrate kinase: weak evidence
- nuoB (PA2638), NADH dehydrogenase subunit B: weak evidence
- alg8 (PA3541), alginate biosynthesis protein Alg8: weak evidence
- PA2697, hypothetical protein: weak evidence
- folP (PA4750), dihydropteroate synthase: weak evidence
- pilM (PA5044), type 4 fimbrial biogenesis protein PilM: weak evidence
- PA4881, hypothetical protein: weak evidence
- PA2698, hydrolase: weak evidence
- PA2699, hypothetical protein: weak evidence
- PA1221, hypothetical protein: weak evidence
- PA3133, transcriptional regulator: weak evidence
- pilO (PA5042), type 4 fimbrial biogenesis protein PilO: weak evidence
- pmbA (PA4472), PmbA protein: weak evidence
- folK (PA4728), 2-amino-4-hydroxy-6- hydroxymethyldihydropteridine pyrophosphokinase: weak evidence
- PA5446, hypothetical protein: weak evidence
- PA4909, ABC transporter ATP-binding protein: weak evidence
- PA1742, amidotransferase: weak evidence
- cysD (PA4443), sulfate adenylyltransferase subunit 2: weak evidence
- PA1740, hypothetical protein: weak evidence
- lasI (PA1432), autoinducer synthesis protein LasI: weak evidence
- PA2600, hypothetical protein: weak evidence
- PA3371, hypothetical protein: weak evidence
- nuoI (PA2644), NADH dehydrogenase subunit I: weak evidence
- PA2048, hypothetical protein: weak evidence
- PA2764, hypothetical protein: weak evidence
- PA2164, glycosyl hydrolase: weak evidence
- PA2162, malto-oligosyltrehalose synthase: weak evidence
- nuoL (PA2647), NADH dehydrogenase subunit L: weak evidence
- PA2160, glycosyl hydrolase: weak evidence
- PA2161, hypothetical protein: weak evidence
- PA2204, ABC transporter: weak evidence
- cyoE1 (PA0113), protoheme IX farnesyltransferase: weak evidence
- htpG (PA1596), heat shock protein 90: weak evidence
- gshA (PA5203), glutamate--cysteine ligase: weak evidence
- rpsA (PA3162), 30S ribosomal protein S1: weak evidence
- PA4674, hypothetical protein: weak evidence
- rcpC (PA4305), RcpC protein: weak evidence
- PA5160, drug efflux transporter: weak evidence
- rpsI (PA4432), 30S ribosomal protein S9: weak evidence
- nuoA2 (PA2637), NADH dehydrogenase subunit A: weak evidence
- rplM (PA4433), 50S ribosomal protein L13: weak evidence
- PA3731, hypothetical protein: weak evidence
- PA4078, nonribosomal peptide synthetase: weak evidence
- PA3733, hypothetical protein: weak evidence
- rtcR (PA4581), transcriptional regulator RtcR: weak evidence
- PA2070, hypothetical protein: weak evidence
- PA3931, hypothetical protein: weak evidence
- tadZ (PA4303), protein TadZ: weak evidence
- PA2674, type II secretion system protein: weak evidence
- lon (PA0779), Lon protease: weak evidence
- rcpA (PA4304), protein RcpA: weak evidence
- cupB5 (PA4082), adhesive protein CupB5: weak evidence
- tadA (PA4302), hypothetical protein: weak evidence
- tadC (PA4300), protein TadC: weak evidence
- tadB (PA4301), protein TadB: weak evidence
- tpiA (PA4748), triosephosphate isomerase: weak evidence
- kinB (PA5484), two-component sensor: weak evidence
- treA (PA2416), trehalase: weak evidence
- hmp (PA2664), nitric oxide dioxygenase: weak evidence
- PA2701, major facilitator superfamily transporter: weak evidence
- PA0201, hypothetical protein: weak evidence
- PA0200, hypothetical protein: weak evidence
- PA2829, hypothetical protein: weak evidence
- PA2828, aminotransferase: weak evidence
- phnX (PA1311), phosphonoacetaldehyde hydrolase: weak evidence
- PA0112, hypothetical protein: weak evidence
- PA4188, hypothetical protein: weak evidence
- clpB (PA4542), ClpB protein: weak evidence
- PA0574, hypothetical protein: weak evidence
- nuoM (PA2648), NADH dehydrogenase subunit M: weak evidence
- PA4500, ABC transporter: weak evidence
- PA5055, hypothetical protein: weak evidence
- PA2662, hypothetical protein: weak evidence
- PA1516, hypothetical protein: weak evidence
- PA2815, acyl-CoA dehydrogenase: weak evidence
- ibpA (PA3126), heat-shock protein IbpA: weak evidence
- hflX (PA4943), GTP-binding protein: weak evidence
- PA3782, transcriptional regulator: weak evidence
- dnaK (PA4761), molecular chaperone DnaK: weak evidence
- dnaJ (PA4760), molecular chaperone DnaJ: weak evidence
- PA1324, hypothetical protein: weak evidence
- pctC (PA4307), chemotactic transducer PctC: weak evidence
- glgA (PA2165), glycogen synthase: weak evidence
- clpX (PA1802), ATP-dependent protease ATP-binding subunit ClpX: weak evidence
- PA2368, hypothetical protein: weak evidence
- cupC3 (PA0994), usher CupC3: weak evidence
- PA1569, major facilitator superfamily transporter: weak evidence
- PA0439, dihydropyrimidine dehydrogenase: weak evidence
- PA2583, sensor/response regulator hybrid protein: weak evidence
- PA4612, hypothetical protein: weak evidence
- PA0123, transcriptional regulator: weak evidence
- PA5183, hypothetical protein: weak evidence
- PA5182, hypothetical protein: weak evidence
- PA1567, hypothetical protein: weak evidence
- cdhB (PA5385), carnitine dehydrogenase: weak evidence
- aceE (PA5015), pyruvate dehydrogenase subunit E1: weak evidence
- pcnB (PA4727), poly(A) polymerase: weak evidence
- acpP1 (PA2966), acyl carrier protein: weak evidence
- dht (PA0441), phenylhydantoinase: weak evidence
- PA3226, hydrolase: weak evidence
- PA1739, oxidoreductase: weak evidence
- PA3225, transcriptional regulator: weak evidence
- PA2597, hypothetical protein: weak evidence
- PA5159, multidrug resistance protein: weak evidence
- PA3869, hypothetical protein: weak evidence
- PA2599, hypothetical protein: weak evidence
- PA2598, hypothetical protein: weak evidence
- PA1217, 2-isopropylmalate synthase: weak evidence
- PA1216, hypothetical protein: weak evidence
- PA1219, hypothetical protein: weak evidence
- PA1218, hypothetical protein: weak evidence
- PA0440, oxidoreductase: weak evidence
- ppyR (PA2663), psl and pyoverdine operon regulator, PpyR: weak evidence
- ssuD (PA3444), alkanesulfonate monooxygenase: weak evidence
- groL (PA4385), molecular chaperone GroEL: weak evidence
- hfq (PA4944), RNA-binding protein Hfq: weak evidence
- PA5030, major facilitator superfamily transporter: weak evidence
- nrdJb (PA5496), NrdJb protein: weak evidence
- PA1597, hypothetical protein: weak evidence
- PA2086, epoxide hydrolase: weak evidence
- PA3132, hydrolase: weak evidence
- hslV (PA5053), ATP-dependent protease peptidase subunit: weak evidence
- hslU (PA5054), ATP-dependent protease ATP-binding subunit HslU: weak evidence
- PA2327, ABC transporter permease: weak evidence
- groS (PA4386), co-chaperonin GroES: weak evidence
- PA1921, hypothetical protein: weak evidence
- opdB (PA2700), OpdB proline porin: weak evidence

Targets with no stated sign (1):
- rpoH (PA0376), RNA polymerase factor sigma-32: weak evidence
